L-methionine (R)-S-oxide zwitterion (Homo sapiens): relations recorded in HumanCyc
The pairs below are inferred automatically from reactions and complexes. Any citations are for those, not for the pair itself.

L-methionine (R)-S-oxide zwitterion is produced from L-methionine zwitterion; hydrogen peroxide.